Left side:
- a 3-O-{beta-D-Gal-(1->3)-[beta-D-Gal-(1->4)-beta-D-GlcNAc-(1->6)]-alpha-D-GalNAc}-L-threonyl-[protein]: GENERIC:20699; reactive part a 3-O-{beta-D-Gal-(1->3)-[beta-D-Gal-(1->4)-beta-D-GlcNAc-(1->6)]-alpha-D-GalNAc}-L-threonine residue (CHEBI:235338)
- 2 x UDP-N-acetyl-alpha-D-glucosamine [UDP-N-acetyl-α-D-glucosamine(2−)]: CHEBI:57705; formula C17H25N3O17P2, charge -2; SMILES CC(=O)N[C@H]1[C@@H](OP(=O)([O-])OP(=O)([O-])OC[C@H]2O[C@@H](n3ccc(=O)[nH]c3=O)[C@H](O)[C@@H]2O)O[C@H](CO)[C@@H](O)[C@@H]1O
Right side:
- a 3-O-{alpha-D-GlcNAc-(1->4)-beta-D-Gal-(1->3)-[alpha-D-GlcNAc-(1->4)-beta-D-Gal-(1->4)-beta-D-GlcNAc-(1->6)]-alpha-D-GalNAc}-L-threonyl-[protein]: GENERIC:20698; reactive part a 3-O-{alpha-D-GlcNAc-(1->4)-beta-D-Gal-(1->3)-[alpha-D-GlcNAc-(1->4)-beta-D-Gal-(1->4)-beta-D-GlcNAc-(1->6)]-alpha-D-GalNAc}-L-threonine residue (CHEBI:235337)
- 2 x UDP [UDP(3−)]: CHEBI:58223; formula C9H11N2O12P2, charge -3; SMILES O=c1ccn([C@@H]2O[C@H](COP(=O)([O-])OP(=O)([O-])[O-])[C@@H](O)[C@H]2O)c(=O)[nH]1
- 2 x H(+) [hydron]: CHEBI:15378; formula H, charge 1; SMILES [H+]
Reaction SMILES (left to right): *N[C@H](C(*)=O)[C@@H](C)O[C@H]1O[C@H](CO[C@@H]2O[C@H](CO)[C@@H](O[C@@H]3O[C@H](CO)[C@H](O)[C@H](O)[C@H]3O)[C@H](O)[C@H]2NC(C)=O)[C@H](O)[C@H](O[C@@H]2O[C@H](CO)[C@H](O)[C@H](O)[C@H]2O)[C@H]1NC(C)=O.CC(=O)N[C@H]1[C@@H](OP(=O)([O-])OP(=O)([O-])OC[C@H]2O[C@@H](N3C=CC(=O)NC3=O)[C@H](O)[C@@H]2O)O[C@H](CO)[C@@H](O)[C@@H]1O.CC(=O)N[C@H]1[C@@H](OP(=O)([O-])OP(=O)([O-])OC[C@H]2O[C@@H](N3C=CC(=O)NC3=O)[C@H](O)[C@@H]2O)O[C@H](CO)[C@@H](O)[C@@H]1O>>*N[C@H](C(*)=O)[C@@H](C)O[C@H]1O[C@H](CO[C@@H]2O[C@H](CO)[C@@H](O[C@@H]3O[C@H](CO)[C@H](O[C@H]4O[C@H](CO)[C@@H](O)[C@H](O)[C@H]4NC(C)=O)[C@H](O)[C@H]3O)[C@H](O)[C@H]2NC(C)=O)[C@H](O)[C@H](O[C@@H]2O[C@H](CO)[C@H](O[C@H]3O[C@H](CO)[C@@H](O)[C@H](O)[C@H]3NC(C)=O)[C@H](O)[C@H]2O)[C@H]1NC(C)=O.O=C1C=CN([C@@H]2O[C@H](COP(=O)([O-])OP(=O)([O-])[O-])[C@@H](O)[C@H]2O)C(=O)N1.O=C1C=CN([C@@H]2O[C@H](COP(=O)([O-])OP(=O)([O-])[O-])[C@@H](O)[C@H]2O)C(=O)N1.[H+].[H+]
Status: approved, chemically balanced.

Enzymes curated in Swiss-Prot (2 proteins, 2 organisms):
- Homo sapiens (Human): A4GNT, Alpha-1,4-N-acetylglucosaminyltransferase (Q9UNA3; physiological direction left-to-right; experimental; PMID:10430883)
- Mus musculus (Mouse): A4gnt, Alpha-1,4-N-acetylglucosaminyltransferase (Q14BT6; physiological direction left-to-right; experimental; PMID:22307328)

Literature: PMID:10430883, PMID:22307328

These participants make up RHEA:86039: a 3-O-{beta-D-Gal-(1->3)-[beta-D-Gal-(1->4)-beta-D-GlcNAc-(1->6)]-alpha-D-GalNAc}-L-threonyl-[protein] + 2 UDP-N-acetyl-alpha-D-glucosamine = a 3-O-{alpha-D-GlcNAc-(1->4)-beta-D-Gal-(1->3)-[alpha-D-GlcNAc-(1->4)-beta-D-Gal-(1->4)-beta-D-GlcNAc-(1->6)]-alpha-D-GalNAc}-L-threonyl-[protein] + 2 UDP + 2 H(+)
Specific form of: a beta-D-galactoside + UDP-N-acetyl-alpha-D-glucosamine = an N-acetyl-alpha-D-glucosaminyl-(1->4)-beta-D-galactosyl derivative + UDP + H(+) (RHEA:85983)
